MNXR131563: CoA-disulfide reductase

Reaction: 2 3'-dephospho-CoA (MNXM1104543) + NADP(+) (MNXM5) = 3'-Dephospho-CoA-disulfide (MNXM166051) + NADPH (MNXM738702)
Not balanced or not checked.
Compounds:
- 3'-dephospho-CoA (MNXM1104543; chebi:57328), C21H33N7O13P2S, charge -2, SMILES CC(C)(COP(=O)([O-])OP(=O)([O-])OC[C@H]1O[C@@H](N2C=NC3=C2N=CN=C3N)[C@H](O)[C@@H]1O)[C@@H](O)C(=O)NCCC(=O)NCCS
- NADP(+) (MNXM5; chebi:58349), C21H25N7O17P3, charge -3, SMILES NC(=O)C1=CC=C[N+]([C@@H]2O[C@H](COP(=O)([O-])OP(=O)([O-])OC[C@H]3O[C@@H](N4C=NC5=C4N=CN=C5N)[C@H](OP(=O)([O-])[O-])[C@@H]3O)[C@@H](O)[C@H]2O)=C1
- 3'-Dephospho-CoA-disulfide (MNXM166051; sabiorkM:28101)
- NADPH (MNXM738702; chebi:57783), C21H26N7O17P3, charge -4, SMILES NC(=O)C1=CN([C@@H]2O[C@H](COP(=O)([O-])OP(=O)([O-])OC[C@H]3O[C@@H](N4C=NC5=C4N=CN=C5N)[C@H](OP(=O)([O-])[O-])[C@@H]3O)[C@@H](O)[C@H]2O)C=CC1
EC numbers: 1.8.1.14 (CoA-disulfide reductase)

The same reaction in each source database:
- SABIO-RK 12884: H+ + NADPH + 3'-Dephospho-CoA-disulfide = NADP+ + 2 3'-Dephospho-CoA
